Reaction: a pseudolysin substrate + H2O = 2 H(+) + 2 C-terminal proteinogenic amino-acid residue
Mass and charge balanced.
Compounds:
- a pseudolysin substrate (MNXM1089812; metacycM:Pseudolysin-Substrates), C4H4N2O3*4, charge 0, SMILES [*]N[C@@H]([*])C(=O)N[C@@H]([*])C(=O)O[*]
- H2O (WATER; mnx:WATER), H2O, charge 0, SMILES [H]O[H]
- H(+) (MNXM1; mnx:PROTON), H, charge 1, SMILES [H+]
- C-terminal proteinogenic amino-acid residue (MNXM729060; chebi:90782), C2H2NO2*2, charge -1, SMILES [*]N[C@@H]([*])C(=O)[O-]

The same reaction in each source database:
- MetaCyc: a pseudolysin substrate + H2O => 2 a peptide + 2 H+

Names: pseudolysin
EC numbers: 3.4.24.26 (pseudolysin)
Source identifiers: MetaCyc 3.4.24.26-RXN
MetaNetX MNXR151114
